ModelSEED biochemistry: EC 4.1.21

1 reactions.

RXN2GG-5585.c (rxn28834): CPD2GG-5266 <=> zanhic acid. EC 4.1.21.-; not balanced as written (MI:H:-4/O:6)